Doxycycline potentiates the anti-proliferation effects of gemcitabine in pancreatic cancer cells
Doxycycline potentiates the anti-proliferation effects of gemcitabine in pancreatic cancer cells. Yong Weon Yi, et al. Am J Cancer Res. 2021;11(7):3515-3536. PMC8332860, F6

Changes in the cancer pathway analyzed by Kyoto Encyclopedia of Genes and Genomes (KEGG) pathway maps of relevant differentially-expressed genes. (A) Changes in the cancer pathway induced by gemcitabine alone and (B) in combination with doxycycline compared to the vehicle control.

Possible Homo sapiens genes, matched automatically to the figure's text: LPA, POR, PGF, F2, LPO, KITLG, CAD, CBL, TH, CRK, DAO, REN, SUFU, GEM, SMO, RET, MAG, MOS, 100187907, COMA, HEY, AR, BAD, FADD, ATR
